Pathway: selenocysteinyl-tRNA(Sec) biosynthesis
Organism: Neisseria meningitidis serogroup C (strain 053442)

Class: Aminoacyl-tRNA biosynthesis

Sub-pathway: L-seryl-tRNA(Sec) from L-serine and tRNA(Sec)
Step 1 of 1: Serine--tRNA ligase, gene serS (NMCC_1597), UniProt A9M1Q6, EC 6.1.1.11
  tRNA(Ser) + L-serine + ATP = L-seryl-tRNA(Ser) + AMP + diphosphate + H(+) [RHEA:12292]
  tRNA(Sec) + L-serine + ATP = L-seryl-tRNA(Sec) + AMP + diphosphate + H(+) [RHEA:42580]
  Location: Cytoplasm
  Evidence for the pathway: by sequence model
